Conversion of Succinate to Propanoate (PW002058)

Organism: Escherichia coli K-12 MG1655
Source: ECMDB

Reactions of these enzymes among the pathway's metabolites:
1. Succinic acid + Propionyl-CoA => Propionic acid + Succinyl-CoA; enzyme: Uncharacterized protein ygfH (ygfH)

Proteins:
Methylmalonyl-CoA decarboxylase (mmcD, b2919, P52045); Protein sbm (sbm, b2917, P27253); Uncharacterized protein ygfH (ygfH, b2920, P52043)

Metabolites:
Carbon dioxide; Hydrogen ion; Propionic acid; Propionyl-CoA; Succinic acid; Succinyl-CoA